Possible Homo sapiens genes, matched automatically to the figure's text: LBP, TRAF2, JAK2, UNK, JUN, A2M

Caption: Graphical representation of the IL-6 signaling pathway reveals significant gene expression changes following sarin-induced seizure. Genes in the IL-6 signaling pathway at the 6 h time point for sarin-induced seizing animals are represented as nodes of various shapes to represent the functional class of the gene product, and the biological relationship between two nodes is represented as a line. The intensity of the node color indicates the degree of up- (red) or down- (green) regulation. Nodes shown in gray represent genes from the dataset that did not meet the p-value cutoff, and nodes shown in white represent genes that are in IPA's Knowledge Base but not in the dataset.
Paper: Transcriptional analysis of rat piriform cortex following exposure to the organophosphonate anticholinesterase sarin and induction of seizures. Kimberly D Spradling, et al. J Neuroinflammation. 2011;8:83-83. PMC3199787, F4
Pathway figure: Graphical representation of the IL-6 signaling pathway reveals significant gene expression changes following sarin-induced seizure
